3-oxo-5,6-didehydrosuberyl-CoA (cpd40148) in ModelSEED biochemistry

formula C29H39N7O20P3S, charge -5; SMILES CC(C)(COP(=O)([O-])OP(=O)([O-])OC[C@H]1O[C@@H](n2cnc3c(N)ncnc32)[C@H](O)[C@@H]1OP(=O)([O-])[O-])[C@@H](O)C(=O)NCCC(=O)NCCSC(=O)CC(=O)CC=CCC(=O)[O-]; InChIKey IFFFDKYRRUVOFP-NOQDIWQESA-I

Synonyms: 3'-phosphoadenosine 5'-{3-[(3R)-4-({3-[(2-{[3-oxo-5,6-dehydro-7-carboxylatoheptanoyl]sulfanyl}ethyl)amino]-3-oxopropyl}amino)-3-hydroxy-2,2-dimethyl-4-oxobutyl] diphosphate}; 3-oxo-5,6-dehydrosuberyl-CoA pentaanion

ChEBI 63255

Formed in:
- H2O + NADP + 3-oxo-5,6-dehydrosuberyl-CoA semialdehyde => NADPH + 2 H+ + 3-oxo-5,6-didehydrosuberyl-CoA (rxn50029)
- Acetyl-CoA + 2,3-didehydroadipoyl-CoA <=> CoA + 3-oxo-5,6-didehydrosuberyl-CoA (rxn50317)
- 2 H2O + NADP + 2-Oxepin-2(3H)-ylideneacetyl-CoA <=> NADPH + 2 H+ + 3-oxo-5,6-didehydrosuberyl-CoA (rxn50329)